Fatty acid metabolism           (decanoic acid; c10:0) in Acinetobacter baumannii AYE
Subsystem of iCN718, a genome-scale metabolic model of Acinetobacter baumannii AYE. It holds 1 reaction and 24 genes.

- ATP C10H12N5O13P3 + 5 CoA + Decanoic acid + 4 FAD + 4 NAD+ → 5 Acetyl-CoA + AMP C10H12N5O7P + 4 FADH2 + 4 NADH + Diphosphate in the cytosol. DECACID, encoded by (ABAYE_RS13165 or ABAYE_RS18250) and ABAYE_RS06170 and (ABAYE_RS02695 or ABAYE_RS06455 or ABAYE_RS13170) and (ABAYE_RS07455 or ABAYE_RS12385 or ABAYE_RS17245) and (ABAYE_RS02955 or ABAYE_RS05085 or ABAYE_RS10550 or ABAYE_RS11580 or ABAYE_RS11650 or ABAYE_RS11685 or ABAYE_RS11945 or ABAYE_RS11950 or ABAYE_RS13155 or ABAYE_RS14225 or ABAYE_RS15890 or ABAYE_RS17245 or ABAYE_RS18685 or ABAYE_RS18690) and ABAYE_RS15425 and ABAYE_RS17250.